PLK1 (polo like kinase 1)
Homo sapiens, Phospho.ELM

Substrates and sites (18):
- CDC23 (cell division cycle 23): T556 QILQLRNQGETPTTEVPAPFF; PMID 14657031
- CHEK2 (checkpoint kinase 2): T26 SACSQPHGSVTQSQGSSSQSQ; T68 GTLSSLETVSTQELYSIPEDQ; PMID 12493754
- CDC27 (cell division cycle 27): T209 ETVLTETPQDTIELNRLNLES; T430 QPNINDSLEITKLDSSIISEG; S434 NDSLEITKLDSSIISEGKIST; T446 IISEGKISTITPQIQAFNLQK; PMID 14657031
- NUDC (nuclear distribution C, dynein complex regulator): S274 INTKKINPENSKLSDLDSETR; S326 FMDQHPEMDFSKAKFN; PMID 12852857
- ANAPC1 (anaphase promoting complex subunit 1): T291 VVLKFSEQGGTPQNVATSSSL; S355 SNMAALSRAHSPALGVHSFSG; S377 QRFNISSHNQSPKRHSISHSP; T520 FIPGLPAPSLTMSNTMPRPST; T530 TMSNTMPRPSTPLDGVSTPKP; S686 AWTRNFDFEGSLSPVIAPKKA; S688 TRNFDFEGSLSPVIAPKKARP; PMID 14657031
- IRS1 (insulin receptor substrate 1): S24 RKVGYLRKPKSMHKRFFVLRA; PMID 15849359
- WEE1 (WEE1 G2 checkpoint kinase): S53 EGSGHSTGEDSAFQEPDSPLP; PMID 15070733, 16085715
- NPM1 (nucleophosmin 1): S4 MEDSMDMDMSPLRP; PMID 15190079
- BUB1B (BUB1 mitotic checkpoint serine/threonine kinase B): S676 IKKLSPIIEDSREATHSSGFS; PMID 17785528
- CDC25C (cell division cycle 25C): S198 EEISDELMEFSLKDQEAKVSR; PMID 11897663
- NINL (ninein like): S87 NAGVRPSDEDSSSLESAASSA; S88 AGVRPSDEDSSSLESAASSAI; T161 SPKSDEEAESTKEAQNELFEA; S686 KADLEELHEKSQEVIWGLQEQ; PMID 12852856
- PIN1 (peptidylprolyl cis/trans isomerase, NIMA-interacting 1): S65 VRCSHLLVKHSQSRRPSSWRQ; PMID 16118204
- CCNB1 (cyclin B1): S126 SPEPILVDTASPSPMETSGCA; S128 EPILVDTASPSPMETSGCAPA; S133 DTASPSPMETSGCAPAEEDLC; S147 PAEEDLCQAFSDVILAVNDVD; PMID 11242082, 12447691
- ANAPC7 (anaphase promoting complex subunit 7): S17 VRDMAAAGLHSNVRLLSSLLL; S23 AGLHSNVRLLSSLLLTMSNNN; S30 RLLSSLLLTMSNNNPELFSPP; PMID 14657031
- ANAPC4 (anaphase promoting complex subunit 4): S779 VKIKEEVLSESEAENQQAGAA; PMID 14657031
- PKMYT1 (protein kinase, membrane associated tyrosine/threonine 1): S426 SPPCSLLLDSSLSSNWDDDSL; T495 PRNLLSLFEDTLDPT; PMID 12738781
- TPT1 (tumor protein, translationally-controlled 1): S46 VSRTEGNIDDSLIGGNASAEG; S64 AEGPEGEGTESTVITGVDIVM; PMID 12167714
- BRCA2 (BRCA2 DNA repair associated): S193 SLGAEVDPDMSWSSSLATPPT; PMID 12815053
